Riboflavin biosynthesis in Haemophilus influenzae (strain ATCC 51907 / DSM 11121 / KW20 / Rd)

Class: Cofactor biosynthesis

Sub-pathway: 2-hydroxy-3-oxobutyl phosphate from D-ribulose 5-phosphate
Step 1 of 1: 3,4-dihydroxy-2-butanone 4-phosphate synthase, gene ribB (HI_0764), UniProt P44866, EC 4.1.99.12
  D-ribulose 5-phosphate = (2S)-2-hydroxy-3-oxobutyl phosphate + formate + H(+) [RHEA:18457]
  Cofactors: Mg(2+), Mn(2+)
  Function: Catalyzes the conversion of D-ribulose 5-phosphate to formate and 3,4-dihydroxy-2-butanone 4-phosphate.
  Evidence for the pathway: by sequence model

Sub-pathway: 5-amino-6-(D-ribitylamino)uracil from GTP
Step 1 of 4: GTP cyclohydrolase-2, gene ribA (HI_0212), UniProt P44571, EC 3.5.4.25
  GTP + 4 H2O = 2,5-diamino-6-hydroxy-4-(5-phosphoribosylamino)-pyrimidine + formate + 2 phosphate + 3 H(+) [RHEA:23704]
  Cofactors: Zn(2+)
  Function: Catalyzes the conversion of GTP to 2,5-diamino-6-ribosylamino-4(3H)-pyrimidinone 5'-phosphate (DARP), formate and pyrophosphate.
  Evidence for the pathway: by sequence model
Step 2 of 4: Riboflavin biosynthesis protein RibD, gene ribD (HI_0944), UniProt P44326, EC 3.5.4.26, 1.1.1.193
  2,5-diamino-6-hydroxy-4-(5-phosphoribosylamino)-pyrimidine + H2O + H(+) = 5-amino-6-(5-phospho-D-ribosylamino)uracil + NH4(+) [RHEA:21868]
  5-amino-6-(5-phospho-D-ribitylamino)uracil + NADP(+) = 5-amino-6-(5-phospho-D-ribosylamino)uracil + NADPH + H(+) [RHEA:17845]
  Cofactors: Zn(2+)
Step 3 of 4: Riboflavin biosynthesis protein RibD, gene ribD (HI_0944), UniProt P44326, EC 3.5.4.26, 1.1.1.193
  2,5-diamino-6-hydroxy-4-(5-phosphoribosylamino)-pyrimidine + H2O + H(+) = 5-amino-6-(5-phospho-D-ribosylamino)uracil + NH4(+) [RHEA:21868]
  5-amino-6-(5-phospho-D-ribitylamino)uracil + NADP(+) = 5-amino-6-(5-phospho-D-ribosylamino)uracil + NADPH + H(+) [RHEA:17845]
  Cofactors: Zn(2+)

Sub-pathway: riboflavin from 2-hydroxy-3-oxobutyl phosphate and 5-amino-6-(D-ribitylamino)uracil
Step 1 of 2: 6,7-dimethyl-8-ribityllumazine synthase, gene ribH (HI_1303), UniProt P45149, EC 2.5.1.78
  (2S)-2-hydroxy-3-oxobutyl phosphate + 5-amino-6-(D-ribitylamino)uracil = 6,7-dimethyl-8-(1-D-ribityl)lumazine + phosphate + 2 H2O + H(+) [RHEA:26152]
  Function: Catalyzes the formation of 6,7-dimethyl-8-ribityllumazine by condensation of 5-amino-6-(D-ribitylamino)uracil with 3,4-dihydroxy-2-butanone 4-phosphate. This is the penultimate step in the biosynthesis of riboflavin.
  Evidence for the pathway: by sequence model
Step 2 of 2: Riboflavin synthase, gene ribE (HI_1613), UniProt P45273, EC 2.5.1.9
  2 6,7-dimethyl-8-(1-D-ribityl)lumazine + H(+) = 5-amino-6-(D-ribitylamino)uracil + riboflavin [RHEA:20772]
